Relations of Homo sapiens MZT2B in Comparative Toxicogenomics Database, through Pathway Commons
Gene-to-gene relations here were derived automatically, often by joining two papers through a shared chemical. They need not mean that one gene acts on the other.

MZT2B has its expression controlled by NAT10 [PMID 35877022].
MZT2B is affected by 2,3,7,8-tetrachlorodibenzodioxine [PMID 22298810]; FR900359 [PMID 37730182]; all-trans-retinoic acid [PMID 33167477]; benzo[a]pyrene [PMID 21714911]; bisphenol A [PMID 30903817]; butanal [PMID 26079696]; cisplatin [PMID 27392435]; cyclosporin A [PMID 25562108]; glycidyl methacrylate [PMID 36641056]; lead diacetate [PMID 22839698]; lead(0) [PMID 19921347]; methylmercury chloride [PMID 28001369]; sodium arsenite [PMID 33939924, 34032870]; tris(2-butoxyethyl) phosphate [PMID 29024780]; valproic acid [PMID 25979313, 28001369, 29154799]; zinc protoporphyrin [PMID 22839698].
MZT2B is in a complex with CAPRIN1.